Reaction: 2-oxoglutarate (MNXM1368744) + H(+) (MNXM1) + O2 (MNXM735438) + (2S)-3-(1H-indol-3-yl)-2-isocyanopropanoate (MNXM746244) = 2 CO2 (MNXM13) + succinate (MNXM25) + 3-[(E)-2-isocyanovinyl]indole (MNXM746246) + H2O (WATER)
Mass and charge balanced.

The same reaction in each source database:
- KEGG: (2S)-3-(1H-Indol-3-yl)-2-isocyanopropanoate + 2-Oxoglutarate + Oxygen <=> 3-[(E)-2-Isocyanoethenyl]-1H-indole + Succinate + 2 CO2 + H2O
- MetaCyc: (2S)-3-(1H-indol-3-yl)-2-isocyanopropanoate + 2-oxoglutarate + dioxygen + H+ => 3-[(E)-2-isocyanoethenyl]-1H-indole + succinate + 2 CO2 + H2O
- Rhea: (2S)-3-(1H-indol-3-yl)-2-isocyanopropanoate + 2-oxoglutarate + O2 + H(+) = 3-[(E)-2-isocyanovinyl]indole + succinate + 2 CO2 + H2O

Names: (2S)-3-(1H-indol-3-yl)-2-isocyanopropanoate,2-oxoglutarate:oxygen oxidoreductase (decarboxylating, 3-[(E)-2-isocyanoethenyl]-1H-indole-forming); 3-[(E)-2-isocyanoethenyl]-1H-indole synthase
EC numbers: 1.14.20.12 (3-[(E)-2-isocyanoethenyl]-1H-indole synthase)
Source identifiers: KEGG R12083, MetaCyc RXN-19265, Rhea 56704
MetaNetX MNXR170770
